7-(2-(2-(dimethylamino)ethoxy)ethoxy)-6-methoxy-2-(4-methyl-1,4-diazepan-1-yl)-N-(1-methylpiperidin-4-yl)quinazolin-4-amine
organism not stated, Comparative Toxicogenomics Database, MeSH C551961

7-(2-(2-(dimethylamino)ethoxy)ethoxy)-6-methoxy-2-(4-methyl-1,4-diazepan-1-yl)-N-(1-methylpiperidin-4-yl)quinazolin-4-amine results in decreased activity of protein:
- EHMT1, EHMT2 (PMID 21743462)
